Equation: O-demethylpuromycin + S-adenosyl-L-methionine = puromycin + S-adenosyl-L-homocysteine + H(+)
Left side:
- O-demethylpuromycin [O-demethylpuromycin(1+)]: CHEBI:58037; formula C21H28N7O5, charge 1; SMILES CN(C)c1ncnc2c1ncn2[C@@H]1O[C@H](CO)[C@@H](NC(=O)[C@@H]([NH3+])Cc2ccc(O)cc2)[C@H]1O
- S-adenosyl-L-methionine [S-adenosyl-L-methionine zwitterion]: CHEBI:59789; formula C15H23N6O5S, charge 1; SMILES C[S+](CC[C@H]([NH3+])C(=O)[O-])C[C@H]1O[C@@H](n2cnc3c(N)ncnc32)[C@H](O)[C@@H]1O
Right side:
- puromycin [puromycin(1+)]: CHEBI:60255; formula C22H30N7O5, charge 1; SMILES COc1ccc(C[C@H]([NH3+])C(=O)N[C@H]2[C@@H](O)[C@H](n3cnc4c(N(C)C)ncnc43)O[C@@H]2CO)cc1
- S-adenosyl-L-homocysteine [S-adenosyl-L-homocysteine zwitterion]: CHEBI:57856; formula C14H20N6O5S, charge 0; SMILES Nc1ncnc2c1ncn2[C@@H]1O[C@H](CSCC[C@H]([NH3+])C(=O)[O-])[C@@H](O)[C@H]1O
- H(+) [hydron]: CHEBI:15378; formula H, charge 1; SMILES [H+]
Reaction SMILES (left to right): CN(C)C1=NC=NC2=C1N=CN2[C@@H]1O[C@H](CO)[C@@H](NC(=O)[C@@H]([NH3+])CC2=CC=C(O)C=C2)[C@H]1O.C[S+](CC[C@H]([NH3+])C(=O)[O-])C[C@H]1O[C@@H](N2C=NC3=C2N=CN=C3N)[C@H](O)[C@@H]1O>>COC1=CC=C(C[C@H]([NH3+])C(=O)N[C@H]2[C@@H](O)[C@H](N3C=NC4=C3N=CN=C4N(C)C)O[C@@H]2CO)C=C1.NC1=NC=NC2=C1N=CN2[C@@H]1O[C@H](CSCC[C@H]([NH3+])C(=O)[O-])[C@@H](O)[C@H]1O.[H+]
Status: approved, chemically balanced.

Enzymes curated in Swiss-Prot (1 proteins, 1 organisms):
- Streptomyces alboniger: dmpM (P42712; physiological direction left-to-right; experimental; PMID:1211926, PMID:5773275)

Literature: PMID:1211926, PMID:5773275

Enzyme classification: EC 2.1.1.38, O-demethylpuromycin O-methyltransferase
Gene Ontology function: GO:0030739 O-demethylpuromycin O-methyltransferase activity
Cross-references: MetaCyc 2.1.1.38-RXN; KEGG R03633
Rhea entry RHEA:22280.
